MNXR183895: reaction in the MetaNetX namespace

Reaction: 4alpha-carboxy-stigmasta-7,24(24(1))-dien-3beta-ol (MNXM10250) + 2 FERRICYTOCHROME-B5 (MNXM726595) + H2O (WATER) = 4alpha-formyl-stigmasta-7,24(24(1))-dien-3beta-ol (MNXM10257) + 2 FERROCYTOCHROME-B5 (MNXM726613) + O2 (MNXM735438)
Not balanced or not checked.
Compounds:
- 4alpha-carboxy-stigmasta-7,24(24(1))-dien-3beta-ol (MNXM10250; chebi:142919), C30H47O3, charge -1, SMILES C/C=C(/CC[C@@H](C)[C@H]1CC[C@H]2C3=CC[C@H]4[C@H](C(=O)[O-])[C@@H](O)CC[C@]4(C)[C@H]3CC[C@]12C)C(C)C
- FERRICYTOCHROME-B5 (MNXM726595; seedM:cpd27029), C34H30FeN4O4*, charge -1, SMILES [*][Fe-]123N4C5=CC6=C(C=C)C(C)=C(C=C7C(C)=C(CCC(=O)[O-])C(=[N+]71)[CH+]C1=C(CCC(=O)[O-])C(C)=C(C=C4C(C=C)=C5C)N12)N63
- H2O (WATER; mnx:WATER), H2O, charge 0, SMILES [H]O[H]
- 4alpha-formyl-stigmasta-7,24(24(1))-dien-3beta-ol (MNXM10257; chebi:142929), C30H48O2, charge 0, SMILES C/C=C(/CC[C@@H](C)[C@H]1CC[C@H]2C3=CC[C@H]4[C@H](C=O)[C@@H](O)CC[C@]4(C)[C@H]3CC[C@]12C)C(C)C
- FERROCYTOCHROME-B5 (MNXM726613; seedM:cpd27031), C34H30FeN4O4*, charge -2, SMILES [*][Fe-2]123N4C5=CC6=C(C=C)C(C)=C(C=C7C(C)=C(CCC(=O)[O-])C(=[N+]71)[CH+]C1=C(CCC(=O)[O-])C(C)=C(C=C4C(C=C)=C5C)N12)N63
- O2 (MNXM735438; chebi:15379), O2, charge 0, SMILES O=O

The same reaction in each source database:
- ModelSEED rxn41175: O2 + H+ + 4alpha-formyl-stigmasta-7,24(241)-dien-3beta-ol + 2 FERROCYTOCHROME-B5 = H2O + 4alpha-carboxy-stigmasta-7,24(241)-dien-3beta-ol + 2 FERRICYTOCHROME-B5
